Signaling by MCH mediated by MCHR1 receptor via G-alpha-i (inhibiting adenylate cyclase)_Feeding (Human)
GO-CAM causal activity model. Organism: Homo sapiens.
Gene products: ADCY6, GNAI1, MCHR1, PMCH

Activities in causal order:
1. melanin-concentrating hormone activity, enabled by PMCH [direct assay: PMID 15340116, PMID 38710677, PMID 39616153]
   occurs in: extracellular region [PMID 15340116]
   part of: regulation of feeding behavior [GO_REF:0000024]
   directly positively regulates (+) step 2 (MCHR1 melanin-concentrating hormone receptor activity) [direct assay: PMID 15340116, PMID 38710677, PMID 39616153]

2. melanin-concentrating hormone receptor activity, enabled by MCHR1 [direct assay: PMID 38710677, PMID 39616153]
   input: GNAI1 [PMID 38710677, PMID 39616153]
   occurs in: plasma membrane [PMID 11723224]
   part of: adenylate cyclase-inhibiting G protein-coupled receptor signaling pathway (part of regulation of feeding behavior) [PMID 38710677, PMID 39616153]
   directly positively regulates (+) step 3 (GNAI1 G protein activity) [direct assay: PMID 37963465]

3. G protein activity, enabled by GNAI1 [direct assay: PMID 33762731]
   occurs in: cytoplasmic side of plasma membrane [PMID 17635935]
   part of: adenylate cyclase-inhibiting G protein-coupled receptor signaling pathway [PMID 34239069]
   directly negatively regulates (-) step 4 (ADCY6 adenylate cyclase activity) [sequence similarity: GO_REF:0000024]

4. adenylate cyclase activity, enabled by ADCY6 [direct assay: PMID 17916776, PMID 23842570]
   output: 3',5'-cyclic AMP [PMID 17916776, PMID 23842570]
   part of: adenylate cyclase-inhibiting G protein-coupled receptor signaling pathway [GO_REF:0000024]